EC 1.4.3.21: primary-amine oxidase (BRENDA) (part 1 of 5)
Synonyms: AGAO, AMAO2, AMAO3, amine oxidase 1, amine oxidase, copper containing, AO1, AO2, AOC2, AOC3, BAO, benzylamine oxidase, bovine plasma amine oxidase, bovine serum amine oxidase, BPAO, BSAO, CAO, Copper amine oxidase, copper amine oxidase 1, copper amine oxidase 8, copper-containing amine oxidase, copper-containing AO, copper-containing monoamine oxidase, copper-dependent amine oxidase, copper/quinone containing amine oxidase, Cu/TPQ amine oxidase, CuAO, CuAO1, CuAO2, CuAO3, CuAO8, EC 1.4.3.6, ECAO, ELAO, GPAO, grass pea amine oxidase, Hansenula polymorpha amine oxidase, HPAO, hPAO-1, HPAO-2, lentil seedling amine oxidase, LSAO, MAO-N, More, OVAO, PAO, pea seedling amine oxidase, plasma amine oxidase, PrAO, primary amine oxidase, primary-amine:oxygen oxidoreductase, PSAO, quinone- and copper-containing amine oxidase, quinone-containing copper amine oxidase, quinone-dependent amine oxidase, quinoprotein copper-containing amine oxidase, RAO, sainfoin amine oxidase, semicarbazide-sensitive amine oxidase, semicarbazide-sensitive amine oxidase/vascular adhesion protein-1, semicarbazide-sensitive amine oxidases, SSAO, SSAO/VAP-1, TPQ-containing CuAO, tynA, tyramine oxidase, copper-requiring, VAP-1, vascular adhesion protein 1, vascular adhesion protein-1
KEGG pathways: Arginine and proline metabolism; Biosynthesis of secondary metabolites; Glycine, serine and threonine metabolism; Histidine metabolism; Isoquinoline alkaloid biosynthesis; Phenylalanine metabolism; Tropane, piperidine and pyridine alkaloid biosynthesis; Tryptophan metabolism; Tyrosine metabolism; beta-Alanine metabolism
MetaCyc pathways: 1-methylpyrrolinium biosynthesis; L-phenylalanine degradation IV (mammalian, via side chain); L-threonine degradation III (to methylglyoxal); L-tryptophan degradation VI (via tryptamine); L-tryptophan degradation X (mammalian, via tryptamine); aromatic biogenic amine degradation (bacteria); beta-alanine biosynthesis I; dopamine degradation; histamine degradation; phenylethanol biosynthesis; phenylethylamine degradation I; putrescine degradation IV; salidroside biosynthesis; serotonin degradation
BRENDA pathways: alanine metabolism; histidine metabolism; serotonin metabolism; threonine metabolism; tryptophan metabolism

Yamada, H.; Yasunobu, K.T. Monoamine oxidase II. Copper, one of the prosthetic groups of plasma monamine oxidase (1962), J. Biol. Chem., 237, 3077-3082.
Organisms: Bos taurus
Substrates and products: benzylamine + H2O + O2 -> benzaldehyde + NH3 + H2O2; RCH2NH2 + H2O + O2 -> RCHO + NH3 + H2O2
Metals and ions: copper (copper protein); copper (3.7 gatom of copper per mol of enzyme); copper (contains cupric copper); copper (copper involved in enzyme activity)
Inhibitors (-): 1,4-phenanthroline (0.0075 mM, 41% inhibition); 8-hydroxyquinoline (0.0075 mM, 27% inhibition); Cupricin; Cuprizone (copper chelating, 0.006 mM, 98% inhibition, competitive vs. benzylamine); cyanide (0.1 mM, 76% inhibition); Sodium thioglycolate (slight)
Ki: 0.014 mM for Cuprizone
KM: 1.49 mM for benzylamine
Source tissue: blood plasma

Carper, W.R.; Stoddard, D.D.; Martin, D.F. Pig liver monoamine oxidase I: isolation and characterization (1974), Biochim. Biophys. Acta, 334, 287-296.
Organisms: Sus scrofa
Substrates and products: benzylamine + H2O + O2 -> benzaldehyde + NH3 + H2O2; RCH2NH2 + H2O + O2 -> RCHO + NH3 + H2O2
Metals and ions: Co2+ (can replace Cu2+ in the enzyme); copper (contains 8 Cu2+ per 1200000 Da, Co2+, Zn2+ and Ni2+ can replace Cu2+, no effect of Mn2+); copper (copper protein); Ni2+ (can replace Cu2+ in the enzyme); Zn2+ (can replace Cu2+ in the enzyme)
Inhibitors (-): 1,4-phenanthroline (0.33 mM, 65% inhibition); diethyldithiocarbamate (3.3 mM, 74% inhibition); hydroxylamine (3.3 mM, 30% inhibition); NaN3 (3.3 mM, 48% inhibition); Neocuproine (0.033 mM, 61% inhibition)
KM: 0.00128 mM for benzylamine (at pH 9.0); 0.0174 mM for benzylamine (at pH 7.2)
Specific activity: 1100.0-1200.0 units/mg, 1 unit is defined as the amount of enzyme catalyzing a change of 0.001 absorbance per minute at 25°C
Source tissue: kidney
Subunits: octamer (8 * 146000)
Molecular weight: 146000 Da (8 * 146000); 1200000 Da (gel filtration)
pH optimum: 9 (50 mM glycine, 1 mM EDTA)
pH range: 6-10
Temperature optimum: 40 °C
Temperature range: 20-40 °C (relative activity at 20°C: 22.8, at 40°C: 31.2)

Falk, M.C.; Staton, A.J.; Williams, T.J. Heterogeneity of pig plasma amine oxidase: molecular and catalytic properties of chromatographically isolated forms (1983), Biochemistry, 22, 3746-3751.
Organisms: Sus scrofa
Substrates and products: benzylamine + H2O + O2 -> benzaldehyde + NH3 + H2O2; RCH2NH2 + H2O + O2 -> RCHO + NH3 + H2O2
Cofactors: contains one "active-carbonyl" cofactor per dimer
Metals and ions: copper (2 mol of Cu2+ per dimer)
Inhibitors (-): phenylhydrazine
KM: 0.075-0.095 mM for benzylamine
kcat: 188-198 s-1 for benzylamine
Specific activity: 0.105 µmol/min/mg
Source tissue: blood plasma
Post-translational modification: glycoprotein (heterogenity of pig plasma amine oxidase may be due to variable carbohydrate content)
Subunits: dimer (2 * 95000, SDS-PAGE)
Molecular weight: 95000 Da (2 * 95000, SDS-PAGE); 196000 Da (gradient PAGE)

Lindström, A.; Olsson, B.; Petterson, G. Effect of azide on some spectral and kinetic properties of pig-plasma benzylamine oxidase (1974), Eur. J. Biochem., 48, 237-243.
Organisms: Sus scrofa
Substrates and products: RCH2NH2 + H2O + O2 -> RCHO + NH3 + H2O2
Cofactors: pyridoxal 5'-phosphate (enzyme may contain pyridoxal phosphate)
Metals and ions: copper (copper protein)
Inhibitors (-): Cuprizone (competitive binding to enzyme copper is suggested); N3-; NaN3 (uncompetitive inhibition); phenylhydrazine (irreversible inactivation most likely due to hydrazone formation)
Ki: 40 mM for N3- (approx. value)
Source tissue: blood plasma

Lindström, A.; Olsson, B.; Petterson, G. Kinetics of the interaction between pig-plasma benzylamine oxidase and hydrazine derivatives (1974), Eur. J. Biochem., 42, 177-182.
Organisms: Sus scrofa
Substrates and products: RCH2NH2 + H2O + O2 -> RCHO + NH3 + H2O2
Cofactors: pyridoxal 5'-phosphate (enzyme may contain pyridoxal phosphate)
Inhibitors (-): Hydrazines; phenylhydrazine
Source tissue: blood plasma

Barker, R.; Boden, N.; Cayley, G.; Charlton, S.C.; Henson, R.; Holmes, M.C.; Kelly, I.D.; Knowles, P.F. Properties of cupric ions in benzylamine oxidase from pig plasma as studied by magnetic-resonance and kinetic methods (1979), Biochem. J., 177, 289-302.
Organisms: Sus scrofa
Substrates and products: RCH2NH2 + H2O + O2 -> RCHO + NH3 + H2O2
Metals and ions: copper (study of cupric ions by magnetic-resonance and kinetic methods, native enzyme contains 2 tightly bound Cu2+ ions)
Inhibitors (-): azide; cyanide (uncompetitive vs. benzylamine, non-competititve vs. O2); NaN3 (azide binds to Cu2+ ions, competitive inhibition vs. O2, uncompetitive vs. benzylamine)
Ki: 0.76 mM for cyanide (vs. O2, deduced from slope); 2.17 mM for cyanide (vs. benzylamine); 2.9 mM for cyanide (vs. O2, deduced from intercept); 40 mM for azide (vs. benzylamine); 84 mM for azide (vs. O2)
Source tissue: blood plasma
Subunits: dimer (2 * 97000, SDS-PAGE)
Molecular weight: 97000 Da (2 * 97000, SDS-PAGE); 186000 Da (sedimentation-equilibrium)

Hysmith, R.M.; Boor, P.J. Purification of benzylamine oxidase from cultured porcine aortic smooth muscle cells (1988), Biochem. Cell Biol., 66, 821-829.
Organisms: Sus scrofa
Substrates and products: benzylamine + H2O + O2 -> benzaldehyde + NH3 + H2O2; RCH2NH2 + H2O + O2 -> RCHO + NH3 + H2O2
Inhibitors (-): Cuprizone; diethyldithiocarbamate (no inhibition); p-chloromercuriphenylsulfonate (0.1 mM, complete inhibition of enzyme from cultured aortic smooth muscle cells); Phenelzine (0.001 mM, complete inhibition of enzyme from cultured aortic smooth muscle cells); Semicarbazide (0.01 mM, complete inhibition of enzyme from cultured aortic smooth muscle cells)
KM: 0.0051 mM for benzylamine (enzyme from cultured aortic smooth muscle cells, Km decreases with increasing pH)
Specific activity: 2.08 µmol/min/mg (enzyme from cultured aortic smooth muscle cells)
Subunits: x * 130000, SDS-PAGE
Molecular weight: 130000 Da (x * 130000, SDS-PAGE)

Cai, D.; Klinman, J.P. Copper amine oxidase: heterologous expression, purification, and characterization of an active enzyme in Saccharomyces cerevisiae (1994), Biochemistry, 33, 7647-7653.
Organisms: Ogataea angusta, Ogataea angusta 1A2V
Protein: 1A2V [Ogataea angusta, Ogataea angusta 1A2V]
Substrates and products: benzylamine + H2O + O2 -> benzaldehyde + NH3 + H2O2 [Ogataea angusta, Ogataea angusta 1A2V]; methylamine + H2O + O2 -> methanal + NH3 + H2O2 [Ogataea angusta, Ogataea angusta 1A2V]; RCH2NH2 + H2O + O2 -> RCHO + NH3 + H2O2 [Ogataea angusta, Ogataea angusta 1A2V]
Cofactors: 2,4,5-trihydroxyphenylalanine quinone [Ogataea angusta]
Metals and ions: copper (2 mol copper/mol enzyme dimer) [Ogataea angusta]
KM: 0.017 mM for benzylamine (benzylamine oxidase) [Ogataea angusta]; 0.146 mM for methylamine (recombinant enzyme) [Ogataea angusta]; 0.682 mM for benzylamine (recombinant enzyme) [Ogataea angusta]
Specific activity: 5.6 µmol/min/mg (recombinant enzyme, methylamine oxidation) [Ogataea angusta]
Localisation: peroxisome [Ogataea angusta]
Cloning: expression Saccharomyces cerevisiae [Ogataea angusta]
Purification: native and recombinant enzyme [Ogataea angusta]

Li, R.; Klinman, J.P.; Mathews, F.S. Copper amine oxidase from Hansenula polymorpha: the crystal structure determined at 2.4 A resolution reveals the active conformation (1998), Structure, 6, 293-307.
Organisms: Ogataea angusta, Ogataea angusta 1A2V
Protein: 1A2V [Ogataea angusta, Ogataea angusta 1A2V]
Reaction and mechanism: RCH2NH2 + H2O + O2 = RCHO + NH3 + H2O2 (proposed mechanism, crystal structure) [Ogataea angusta]
Substrates and products: RCH2NH2 + H2O + O2 -> RCHO + NH3 + H2O2 [Ogataea angusta, Ogataea angusta 1A2V]
Localisation: peroxisome [Ogataea angusta]
Crystal structure: sitting drop, orthorhombic crystals, X-ray structure, 2.4 A [Ogataea angusta]

Mills, S.A.; Klinman, J.P. Evidence against reduction of Cu2+ to Cu+ during dioxygen activation in a copper amine oxidase from Yeast (2000), J. Am. Chem. Soc., 122, 9897-9904.
Organisms: Ogataea angusta, Ogataea angusta 1A2V
Protein: 1A2V [Ogataea angusta, Ogataea angusta 1A2V]
Reaction and mechanism: RCH2NH2 + H2O + O2 = RCHO + NH3 + H2O2 (role of copper in enzyme activity) [Ogataea angusta]
Substrates and products: methylamine + H2O + O2 -> methanal + NH3 + H2O2 [Ogataea angusta, Ogataea angusta 1A2V]; RCH2NH2 + H2O + O2 -> RCHO + NH3 + H2O2 [Ogataea angusta, Ogataea angusta 1A2V]
Metals and ions: copper (copper depleted enzyme can be reconstituted with either Cu2+, Zn2+, Co2+, or Ni2+, 79% of activity is restored with Cu2+, 19% is restored with Co2+, 1.7% with Zn2+ or Ni2+) [Ogataea angusta]
KM: 0.01 mM for methylamine (native enzyme) [Ogataea angusta]; 0.68 mM for methylamine (Co2+ reconstituted enzyme) [Ogataea angusta]
kcat: 2.08 s-1 for methylamine (Co2+ reconstituted enzyme) [Ogataea angusta]; 2.12 s-1 for methylamine (native enzyme) [Ogataea angusta]
Specific activity: 0.0193 µmol/min/mg (copper depleted, reconstituted with Zn2+) [Ogataea angusta]; 0.0195 µmol/min/mg (copper depleted, reconstituted with Ni2+) [Ogataea angusta]; 0.0571 µmol/min/mg (copper depleted enzyme) [Ogataea angusta]; 0.213 µmol/min/mg (copper depleted, reconstituted with Co2+) [Ogataea angusta]; 0.894 µmol/min/mg (copper depleted, reconstituted with Cu2+) [Ogataea angusta]; 1.13 µmol/min/mg (native enzyme) [Ogataea angusta]

Saysell, C.G.; Tambyrajah, W.S.; Murray, J.M.; Phillips, S.V.; McPherson, M.J.; Knowles, P.F. Probing the catalytic mechanism of Escherichia coli amine oxidase using mutational variants and a reversible inhibitor as a substrate analogue (2002), Biochem. J., 365, 809-816.
Organisms: Escherichia coli
Substrates and products: 2-phenylethylamine + H2O + O2 -> 2-phenylethanal + NH3 + H2O2
Cofactors: 2,4,5-trihydroxyphenylalanine quinone (enzyme contains one per monomer)
Metals and ions: Cu2+ (contains one Cu2+ per monomer)
Inhibitors (-): tranylcypromine (fully reversible competitive onhibitor)
KM: 0.00088 mM for beta-phenylethylamine (pH 8.0, mutant enzyme D383E); 0.0012 mM for beta-phenylethylamine (pH 7.0, wild-type enzyme); 0.0017 mM for beta-phenylethylamine (pH 7.5, wild-type enzyme); 0.0017 mM for beta-phenylethylamine (pH 6.5, wild-type enzyme); 0.0018 mM for beta-phenylethylamine (pH 6.0, wild-type enzyme); 0.0023 mM for beta-phenylethylamine (pH 8.0, wild-type enzyme); 0.0023 mM for beta-phenylethylamine (pH 5.75, wild-type enzyme); 0.00247 mM for beta-phenylethylamine (pH 7.0, mutant enzyme D383E); 0.0078 mM for beta-phenylethylamine (pH 5.5, wild-type enzyme); 0.00962 mM for beta-phenylethylamine (pH 6.0, mutant enzyme D383E); 0.028 mM for beta-phenylethylamine (pH 5.5, mutant enzyme D383E)
kcat: 0.00612 s-1 for beta-phenylethylamine (pH 8.0, mutant enzyme D383E); 0.00937 s-1 for beta-phenylethylamine (pH 7.0, mutant enzyme D383E); 0.01163 s-1 for beta-phenylethylamine (pH 5.5, mutant enzyme D383E); 0.012 s-1 for beta-phenylethylamine (pH 6.0, mutant enzyme D383E); 9.6 s-1 for beta-phenylethylamine (pH 5.5, wild-type enzyme); 11.45 s-1 for beta-phenylethylamine (pH 5.75, wild-type enzyme); 13.32 s-1 for beta-phenylethylamine (pH 7.5, wild-type enzyme); 13.68 s-1 for beta-phenylethylamine (pH 8.0, wild-type enzyme); 14.98 s-1 for beta-phenylethylamine (pH 7.0, wild-type enzyme); 20.7 s-1 for beta-phenylethylamine (pH 6.0, wild-type enzyme); 20.77 s-1 for beta-phenylethylamine (pH 6.5, wild-type enzyme)
Specific activity: 0.0038 µmol/min/mg (mutant enzyme D383E); 11 µmol/min/mg (wild-type enzyme)
Variants: D383E (turnover-number of mutant enzyme is reduced up to 2000fold, depending on pH-value); D383N (catalytically inactive mutant enzyme)
Names used: ECAO

Mills, S.A.; Goto, Y.; Su, Q.; Plastino, J.; Klinman, J.P. Mechanistic comparison of the cobalt-substituted and wild-type copper amine oxidase from Hansenula polymorpha (2002), Biochemistry, 41, 10577-10584.
Organisms: Ogataea angusta
Substrates and products: methylamine + H2O + O2 -> methanal + NH3 + H2O2
Metals and ions: Cobalt (the Km-value for O2 of the cobalt-substituted enzyme form is approximately 70fold higher than that of the copper-containing wild-type enzyme); copper (copper protein)
KM: the Km-value for O2 of the cobalt-substituted enzyme form is approximately 70fold higher than that of the copper-containing wild-type enzyme
kcat: 2.1 s-1 for O2 (Co-substituted enzyme); 7.8 s-1 for O2 (wild-type enzyme)

Lee, Y.; Ling, K.Q.; Lu, X.; Silverman, R.B.; Shepard, E.M.; Dooley, D.M.; Sayre, L.M. 3-Pyrrolines are mechanism-based inactivators of the quinone-dependent amine oxidases but only substrates of the flavin-dependent amine oxidases (2002), J. Am. Chem. Soc., 124, 12135-12143.
Organisms: Bos taurus
Substrates and products: pyrrolidine + 2,4,5-trihydroxyphenylalanine quinone + H2O + O2 -> ? + H2O2 + NH3
Cofactors: 2,4,5-trihydroxyphenylalanine quinone
Metals and ions: copper (copper-containing amine oxidase)
Inhibitors (-): 3-(2-naphthyl)-3-pyrroline (0.2 mM, inactivation of BPAO by 3-aryl-3-pyrrolines); 3-(4-methoxy-3-nitrophenyl)-3-pyrroline (0.015 mM, inactivation of BPAO by 3-aryl-3-pyrrolines); 3-(4-methoxyphenyl)-2,5-dihydro-1H-pyrrole hydrochloride (0.4 mM, inactivation of BPAO by 3-aryl-3-pyrrolines); 3-biphenyl-4-yl-2,5-dihydro-1H-pyrrole hydrochloride (0.1 mM, inactivation of BPAO by 3-aryl-3-pyrrolines); 3-naphthalen-1-yl-2,5-dihydro-1H-pyrrole hydrochloride (0.4 mM, inactivation of BPAO by 3-aryl-3-pyrrolines); 3-phenyl-3-pyrroline (0.4 mM, inactivation of BPAO by 3-aryl-3-pyrrolines); 3-pyrroline; 4-(2,5-dihydro-1H-pyrrol-3-yl)-N,N-dimethylaniline hydrochloride (0.4 mM, inactivation of BPAO by 3-aryl-3-pyrrolines); 3-pyrrolines are mechanism-based inactivators of the quinone-dependent amine oxidases but only substrates of the flavin-dependent amine oxidases
Source tissue: liver; plasma
Names used: bovine plasma amine oxidase; BPAO

Kishishita, S.; Okajima, T.; Kim, M.; Yamaguchi, H.; Hirota, S.; Suzuki, S.; Kuroda, S.; Tanizawa, K.; Mure, M. Role of copper ion in bacterial copper amine oxidase: spectroscopic and crystallographic studies of metal-substituted enzymes (2003), J. Am. Chem. Soc., 125, 1041-1055.
Organisms: Arthrobacter globiformis
Protein: P46881
Substrates and products: 2-phenylethylamine + H2O + O2 -> 2-phenylethanal + NH3 + H2O2
Metals and ions: Co2+ (enzyme reconstituted with Co2+ exhibits 2.2% of the activity of the original Cu2+ -enzyme, KM-values for amine substrate and dioxygen are comparable); Cu2+ (copper protein. The native Cu2+ has essential roles such as catalyzing the electron transfer between the aminoresorcinol form of the reduced topaquinone cofactor and dioxygen, in part by providing a binding site for 1e- and 2e- reduced dioxygen species to be efficiently protonated and released and also preventing the back reaction between the product aldehyde and the aminoresorcinol form of the reduced topaquinone cofactor and dioxygen); Ni2+ (enzyme reconstituted with Co2+ exhibits 0.9% of the activity of the original Cu2+ -enzyme, KM-values for amine substrate and dioxygen are comparable)
KM: 0.0019 mM for 2-Phenylethylamine (pH 6.8, 30°C, Co2+-substituted enzyme); 0.0025 mM for 2-Phenylethylamine (pH 6.8, 30°C, native copper protein); 0.0038 mM for 2-Phenylethylamine (pH 6.8, 30°C, Ni2+-substituted enzyme); 0.0163 mM for O2 (pH 6.8, 30°C, Co2+-substituted enzyme); 0.0183 mM for O2 (pH 6.8, 30°C, Ni2+-substituted enzyme); 0.0208 mM for O2 (pH 6.8, 30°C, native copper protein)
kcat: 1.13 s-1 for O2 (pH 6.8, 30°C, Ni2+-substituted enzyme); 1.24 s-1 for O2 (pH 6.8, 30°C, Co2+-substituted enzyme); 1.3 s-1 for 2-Phenylethylamine (pH 6.8, 30°C, Ni2+-substituted enzyme); 1.51 s-1 for 2-Phenylethylamine (pH 6.8, 30°C, Co2+-substituted enzyme); 75.7 s-1 for 2-Phenylethylamine (pH 6.8, 30°C, native copper protein); 110 s-1 for O2 (pH 6.8, 30°C, native copper protein)
Crystal structure: X-ray crystal structures of the Co2+ and Ni2+-enzyme are solved at 2.0-1.8 A resolution
Names used: AGAO

Murakawa, T.; Okajima, T.; Kuroda, S.; Nakamoto, T.; Taki, M.; Yamamoto, Y.; Hayashi, H.; Tanizawa, K. Quantum mechanical hydrogen tunneling in bacterial copper amine oxidase reaction (2006), Biochem. Biophys. Res. Commun., 342, 414-423.
Organisms: Arthrobacter globiformis
Protein: P46881
Substrates and products: tyramine + H2O + O2 -> 4-hydroxyphenylethanal + NH3 + H2O2 (quantum mechanical hydrogen tunneling can be enhanced by an enzyme protein scaffold including the catalytic base that directly mediates the hydrogen transfer)
Names used: AGAO

Okajima, T.; Kishishita, S.; Chiu, Y.C.; Murakawa, T.; Kim, M.; Yamaguchi, H.; Hirota, S.; Kuroda, S.; Tanizawa, K. Reinvestigation of metal ion specificity for quinone cofactor biogenesis in bacterial copper amine oxidase (2005), Biochemistry, 44, 12041-12048.
Organisms: Arthrobacter globiformis
Protein: P46881
Substrates and products: 2-phenylethylamine + H2O + O2 -> 2-phenylethanal + NH3 + H2O2
Metals and ions: Co2+ (besides Cu2+ ion, some divalent metal ions such as Co2+, Ni2+, and Zn2+ are also bound to the metal site of the apoenzyme so tightly that they are not replaced by excess Cu2+ ions added subsequently. Although these noncupric metal ions can not initiate topaquinone formation under the atmospheric conditions, slow spectral changes are observed in the enzyme bound with Co2+ or Ni2+ ion under the dioxygen-saturating conditions. X-ray crystallographic analysis reveals structural identity of the active sites of Co- and Ni-activated enzymes with Cu-enzyme. Co2+ and Ni2+ ions are also capable of forming topaquinone, though much less efficiently than Cu2+); Cu2+ (besides Cu2+ ion, some divalent metal ions such as Co2+, Ni2+, and Zn2+ are also bound to the metal site of the apoenzyme so tightly that they are not replaced by excess Cu2+ ions added subsequently. Although these noncupric metal ions can not initiate topaquinone formation under the atmospheric conditions, slow spectral changes are observed in the enzyme bound with Co2+ or Ni2+ ion under the dioxygen-saturating conditions. X-ray crystallographic analysis reveals structural identity of the active sites of Co- and Ni-activated enzymes with Cu-enzyme. Co2+ and Ni2+ ions are also capable of forming topaquinone, though much less efficiently than Cu2+); Ni2+ (besides Cu2+ ion, some divalent metal ions such as Co2+, Ni2+, and Zn2+ are also bound to the metal site of the apoenzyme so tightly that they are not replaced by excess Cu2+ ions added subsequently. Although these noncupric metal ions can not initiate topaquinone formation under the atmospheric conditions, slow spectral changes are observed in the enzyme bound with Co2+ or Ni2+ ion under the dioxygen-saturating conditions. X-ray crystallographic analysis reveals structural identity of the active sites of Co- and Ni-activated enzymes with Cu-enzyme. Co2+ and Ni2+ ions are also capable of forming topaquinone, though much less efficiently than Cu2+); Zn2+ (besides Cu2+ ion, some divalent metal ions such as Co2+, Ni2+, and Zn2+ are also bound to the metal site of the apoenzyme so tightly that they are not replaced by excess Cu2+ ions added subsequently)
KM: 0.0025 mM for 2-Phenylethylamine (pH 6.8, 30°C, Co-activated enzyme); 0.0025 mM for 2-Phenylethylamine (pH 6.8, 30°C, Cu-activated enzyme); 0.0034 mM for 2-Phenylethylamine (pH 6.8, 30°C, Ni-activated enzyme)
kcat: 0.63 s-1 for 2-Phenylethylamine (pH 6.8, 30°C, Ni-activated enzyme); 0.92 s-1 for 2-Phenylethylamine (pH 6.8, 30°C, Co-activated enzyme); 75.7 s-1 for 2-Phenylethylamine (pH 6.8, 30°C, Cu-activated enzyme)
Crystal structure: holenzyme, in which topaquinone is generated by incubation with Co2+ or Ni2+ and apoenzyme are crystallized by microdialysis method
Purification: recombinant enzyme expressed in Escherichia coli
Names used: AGAO

DuBois, J.L.; Klinman, J.P. Role of a strictly conserved active site tyrosine in cofactor genesis in the copper amine oxidase from Hansenula polymorpha (2006), Biochemistry, 45, 3178-3188.
Organisms: Ogataea angusta
Substrates and products: benzylamine + H2O + O2 -> benzaldehyde + NH3 + H2O2; ethylamine + H2O + O2 -> ethanal + NH3 + H2O2; methylamine + H2O + O2 -> methanal + NH3 + H2O2
kcat: 0.16 s-1 for ethylamine (pH 7, 37°C, mutant enzyme Y305F); 7.5 s-1 for ethylamine (pH 7, 37°C, mutant enzyme Y305A); 20 s-1 for ethylamine (pH 7, 37°C, wild-type enzyme)
Variants: Y305A (mutation has moderate effects on the kinetics of catalysis (2.7fold and 8fold decrease in kcat using ethylamine and benzylamine as substrates), the same mutation slows cofactor formation by about 45-fold relative to that of the wild-type enzyme. The Y305A mutant forms at least two species: primarily topaquinone at lower pH and a species with a blue-shifted absorbance at high pH); Y305F (the rate of topaquinone formation is reduced 3fold relative to that of wild-type enzyme, 125fold decrease in kcat using ethylamine as substrate)
Names used: HPAO

Chiu, Y.C.; Okajima, T.; Murakawa, T.; Uchida, M.; Taki, M.; Hirota, S.; Kim, M.; Yamaguchi, H.; Kawano, Y.; Kamiya, N.; Kuroda, S.; Hayashi, H.; Yamamoto, Y.; Tanizawa, K. Kinetic and structural studies on the catalytic role of the aspartic acid residue conserved in copper amine oxidase (2006), Biochemistry, 45, 4105-4120.
Organisms: Arthrobacter globiformis
Protein: P46881
Substrates and products: 2-phenylethylamine + H2O + O2 -> 2-phenylethanal + NH3 + H2O2
KM: 0.0021 mM for 2-Phenylethylamine (pH 6.8, 30°C, mutant enzyme D298A); 0.0025 mM for 2-Phenylethylamine (pH 6.8, 30°C, wild-type enzyme)
kcat: 0.00021 s-1 for 2-Phenylethylamine (pH 6.8, 30°C, mutant enzyme D298A); 76 s-1 for 2-Phenylethylamine (pH 6.8, 30°C, wild-type enzyme)
Variants: D298A (Km-value for 2-phenylethylamine is 85% of the wild-type enzyme, kcat for 2-phenylethylamine is 360000fold lower than wild-type enzyme)

Takahashi, K.; Klinman, J.P. Relationship of stopped flow to steady state parameters in the dimeric copper amine oxidase from Hansenula polymorpha and the role of zinc in inhibiting activity at alternate copper-containing subunits (2006), Biochemistry, 45, 4683-4694.
Organisms: Ogataea angusta
Protein: expressed in Saccharomyces cerevisiae
Substrates and products: methylamine + H2O + O2 -> methanal + NH3 + H2O2
Metals and ions: Cu (only the copper-containing homodimer is capable of rapid reoxidation and the zinc-copper heterodimers are incapable of rapid turnover at either subunit); Zn (the presence of substantial amount of zinc results in two distinctive enzyme species, designated as the fast and slow enzymes. Both forms are rapidly reduced by substrate methylamine with a rate constant of 199/s but behave differently in their oxidation rates. The fast enzyme is oxidized by dioxygen at a rate of 22.1/s, whereas the slow enzyme reacts at a rate of 0.00018/s. An investigation of the relationship between the copper content and the extent of the fast enzyme shows that only the copper-containing homodimer is capable of rapid reoxidation and the zinc-copper heterodimers are incapable of rapid turnover at either subunit)

Ochiai, Y.; Itoh, K.; Sakurai, E.; Adachi, M.; Tanaka, Y. Substrate selectivity of monoamine oxidase A, monoamine oxidase B, diamine oxidase, and semicarbazide-sensitive amine oxidase in COS-1 expression systems (2006), Biol. Pharm. Bull., 29, 2362-2366.
Organisms: Rattus norvegicus
Protein: Aoc3 (O08590) (nine-week-old male Wistar rats)
Substrates and products: 1-methylhistamine + O2 + H2O -> ?; benzylamine + O2 + H2O -> benzaldehyde + NH3 + H2O2; beta-phenylethylamine + O2 + H2O -> beta-phenylethanal + NH3 + H2O2; serotonin + O2 + H2O -> (5-hydroxy-1H-indol-3yl)acetaldehyde + NH3 + H2O2; tyramine + O2 + H2O -> 4-hydroxyphenylethanal + NH3 + H2O2
Inhibitors (-): clorgyline and deprenyl do not significantly inhibit the activities; Semicarbazide (causes significant decreases in the oxidative deamination activity of four among the five substrates catalyzed by SSAO)
Specific activity: 0.00015 µmol/min/mg (substrate benzylamine, at low substrate concentration); 0.00023 µmol/min/mg (substrate beta-phenylethylamine, at low substrate concentration); 0.00025 µmol/min/mg (substrate tyramine, at low substrate concentration); 0.00078 µmol/min/mg (substrate 1-methylhistamine, at low substrate concentration); 0.00108 µmol/min/mg (substrate tyramine, at high substrate concentration); 0.00136 µmol/min/mg (substrate beta-phenylethylamine, at high substrate concentration); 0.00165 µmol/min/mg (substrate 1-methylhistamine, at high substrate concentration); 0.00193 µmol/min/mg (substrate benzylamine, at high substrate concentration); 0.00388 µmol/min/mg (substrate serotonin, at high substrate concentration)
Cloning: expressed in COS-1 cells
Names used: semicarbazide-sensitive amine oxidase; SSAO

Bertini, V.; Buffoni, F.; Ignesti, G.; Picci, N.; Trombino, S.; Iemma, F.; Alfei, S.; Pocci, M.; Lucchesini, F.; De Munno, A. Alkylamino derivatives of 4-aminomethylpyridine as inhibitors of copper-containing amine oxidases (2005), J. Med. Chem., 48, 664-670.
Organisms: Ogataea angusta, Pisum sativum, Sus scrofa
Protein: AMO (P12807) [Ogataea angusta]; PSAO (Q42432) (fragment) [Pisum sativum]
Substrates and products: 4-aminomethylpyridine dihydrochloride + H2O + O2 -> ? (45% substrate activity of 1 mM 4-aminomethylpyridine dihydrochloride as percentage of the activity of the best substrate (beta-phenylethylamine, 1 mM) for various amine oxidases) [Ogataea angusta]; 4-aminomethylpyridine dihydrochloride + H2O + O2 -> ? (87% substrate activity of 1 mM 4-aminomethylpyridine dihydrochloride as percentage of the activity of the best substrate (benzylamine, 1 mM) for various amine oxidases) [Sus scrofa]; 4-aminomethylpyridine dihydrochloride + H2O + O2 -> ? (less than 0.1% substrate activity of 1 mM 4-aminomethylpyridine dihydrochloride as percentage of the activity of the best substrate (putrescine, 1 mM) for various amine oxidases) [Pisum sativum]; benzylamine + H2O + O2 -> benzaldehyde + NH3 + H2O2 [Sus scrofa]; beta-phenylethylamine + H2O + O2 -> beta-phenylethanal + NH3 + H2O2 [Ogataea angusta]; putrescine + H2O + O2 -> ? [Pisum sativum]
Metals and ions: copper [Ogataea angusta]
Inhibitors (-): 1-(3,5-diethoxypyridin-4-yl)methanamine dihydrochloride [Ogataea angusta, Pisum sativum, Sus scrofa]; 1-[3,5-bis(ethylsulfanyl)pyridin-4-yl]methanamine dihydrochloride [Sus scrofa]; 1-[3,5-bis(tert-butylsulfanyl)pyridin-4-yl]methanamine dihydrochloride [Sus scrofa]; 1-[3-(benzyloxy)-5-ethoxypyridin-4-yl]methanamine dihydrochloride [Sus scrofa]; 2-ethylaminobenzylamine dihydrochloride [Ogataea angusta, Pisum sativum, Sus scrofa]; 2-methylaminobenzylamine dihydrochloride [Ogataea angusta, Pisum sativum, Sus scrofa]; 3,3'-[[4-(aminomethyl)pyridine-3,5-diyl]bis(oxy)]dipropan-1-ol dihydrochloride [Sus scrofa]; 3-(1-piperidinyl)-4-aminomethylpyridine dihydrochloride hemihydrate [Ogataea angusta, Sus scrofa]; 3-amino-4-aminomethylpyridine dihydrochloride [Sus scrofa]; 3-cycloheptylamino-4-aminomethylpyridine dihydrochloride monohydrate [Ogataea angusta, Pisum sativum, Sus scrofa]; 3-cyclohexylamino-4-aminomethylpyridine dihydrochloride monohydrate [Ogataea angusta, Sus scrofa]; 3-cyclohexylmethylamino-4-aminomethylpyridine dihydrochloride monohydrate [Ogataea angusta, Pisum sativum, Sus scrofa]; 3-cyclopentylamino-4-aminomethylpyridine dihydrochloride hemihydrate [Ogataea angusta, Sus scrofa]; 3-cyclopropylamino-4-aminomethylpyridine dihydrochloride sesquihydrate [Ogataea angusta, Sus scrofa]; 3-ethylamino-4-aminomethylpyridine dihydrochloride [Ogataea angusta, Pisum sativum, Sus scrofa]; 3-methylamino-4-aminomethylpyridine dihydrochloride [Ogataea angusta, Pisum sativum, Sus scrofa]; 3-[(1-methylethyl)amino]-4-aminomethylpyridine dihydrochloride [Ogataea angusta, Sus scrofa]; 4,4'-[[4-(aminomethyl)pyridine-3,5-diyl]bis(oxy)]dibutan-1-ol dihydrochloride [Sus scrofa]; 4-(aminomethyl)-N,N'-bis(1-methylethyl)pyridine-3,5-diamine dihydrochloride [Sus scrofa]; 4-(aminomethyl)-N,N'-dibutylpyridine-3,5-diamine dihydrochloride [Sus scrofa]; 4-(aminomethyl)-N,N'-diethylpyridine-3,5-diamine dihydrochloride [Ogataea angusta, Pisum sativum, Sus scrofa]; 4-(aminomethyl)-N,N'-dimethylpyridine-3,5-diamine dihydrochloride [Ogataea angusta, Pisum sativum, Sus scrofa]; 4-(aminomethyl)-N-methylpyridine-3,5-diamine dihydrochloride [Sus scrofa]; alkylamino derivatives of 4-aminomethylpyridine [Ogataea angusta]
IC50: above 0.1 for 2-methylaminobenzylamine dihydrochloride, 3-cyclopropylamino-4-aminomethylpyridine dihydrochloride sesquihydrate, and 2-ethylaminobenzylamine dihydrochloride, above 0.0001 for 3d [Sus scrofa]; above 0.1 mM for 2-methylaminobenzylamine dihydrochloride and 2-ethylaminobenzylamine dihydrochloride [Pisum sativum]; above 1.0 mM for 1-(3,5-diethoxypyridin-4-yl)methanamine dihydrochloride, 3-[(1-methylethyl)amino]-4-aminomethylpyridine dihydrochloride, 3-cyclopropylamino-4-aminomethylpyridine dihydrochloride sesquihydrate, 3-cyclohexylamino-4-aminomethylpyridine dihydrochloride monohydrate, 3-(1-piperidinyl)-4-aminomethylpyridine dihydrochloride hemihydrate, and above 0.3 mM for 3-cycloheptylamino-4-aminomethylpyridine dihydrochloride monohydrate [Ogataea angusta]; 0.00002 mM for 4-(aminomethyl)-N,N'-diethylpyridine-3,5-diamine dihydrochloride [Sus scrofa]; 0.00013 mM for 1-[3,5-bis(ethylsulfanyl)pyridin-4-yl]methanamine dihydrochloride [Sus scrofa]; 0.00015 mM for 4,4'-[[4-(aminomethyl)pyridine-3,5-diyl]bis(oxy)]dibutan-1-ol dihydrochloride [Sus scrofa]; 0.00017 mM for 1-(3,5-diethoxypyridin-4-yl)methanamine dihydrochloride [Sus scrofa]; 0.00044 mM for 4-(aminomethyl)-N,N'-dimethylpyridine-3,5-diamine dihydrochloride [Sus scrofa]; 0.00071 mM for 3-methylamino-4-aminomethylpyridine dihydrochloride [Pisum sativum]; 0.0016 mM for 1-[3,5-bis(tert-butylsulfanyl)pyridin-4-yl]methanamine dihydrochloride [Sus scrofa]; 0.0017 mM for 4-(aminomethyl)-N-methylpyridine-3,5-diamine dihydrochloride [Sus scrofa]; 0.002 mM for 3-ethylamino-4-aminomethylpyridine dihydrochloride [Sus scrofa]; 0.0032 mM for 3,3'-[[4-(aminomethyl)pyridine-3,5-diyl]bis(oxy)]dipropan-1-ol dihydrochloride [Sus scrofa]; 0.005 mM for 1-[3-(benzyloxy)-5-ethoxypyridin-4-yl]methanamine dihydrochloride [Sus scrofa]; 0.0056 mM for 3-cyclohexylmethylamino-4-aminomethylpyridine dihydrochloride monohydrate [Sus scrofa]; 0.0056 mM for 3-cyclohexylamino-4-aminomethylpyridine dihydrochloride monohydrate [Sus scrofa]; 0.008 mM for 3-methylamino-4-aminomethylpyridine dihydrochloride [Sus scrofa]; 0.0093 mM for 3-ethylamino-4-aminomethylpyridine dihydrochloride [Pisum sativum]; 0.016 mM for 3-cyclopentylamino-4-aminomethylpyridine dihydrochloride hemihydrate [Sus scrofa]; 0.016 mM for 3-amino-4-aminomethylpyridine dihydrochloride [Sus scrofa]; 0.017 mM for 4-(aminomethyl)-N,N'-dimethylpyridine-3,5-diamine dihydrochloride [Pisum sativum]; 0.053 mM for 3-methylamino-4-aminomethylpyridine dihydrochloride [Ogataea angusta]; 0.055 mM for 4-(aminomethyl)-N,N'-diethylpyridine-3,5-diamine dihydrochloride [Pisum sativum]; 0.079 mM for 3-cycloheptylamino-4-aminomethylpyridine dihydrochloride monohydrate [Sus scrofa]; 0.087 mM for 3-ethylamino-4-aminomethylpyridine dihydrochloride [Ogataea angusta]; 0.1 mM for 4-(aminomethyl)-N,N'-dimethylpyridine-3,5-diamine dihydrochloride [Ogataea angusta]; 0.1 mM for 3-[(1-methylethyl)amino]-4-aminomethylpyridine dihydrochloride [Sus scrofa]; 0.1 mM for 3-(1-piperidinyl)-4-aminomethylpyridine dihydrochloride hemihydrate [Sus scrofa]; 0.33 mM for 1-(3,5-diethoxypyridin-4-yl)methanamine dihydrochloride [Pisum sativum]; 0.35 mM for 4-(aminomethyl)-N,N'-diethylpyridine-3,5-diamine dihydrochloride [Ogataea angusta]; 0.35 mM for 4-(aminomethyl)-N,N'-dibutylpyridine-3,5-diamine dihydrochloride [Sus scrofa]; 0.54 mM for 3-cyclohexylmethylamino-4-aminomethylpyridine dihydrochloride monohydrate [Ogataea angusta]; 0.7 mM for 3-cyclopentylamino-4-aminomethylpyridine dihydrochloride hemihydrate [Ogataea angusta]; 0.75 mM for 2-methylaminobenzylamine dihydrochloride [Ogataea angusta]; 0.89 mM for 3-cyclohexylmethylamino-4-aminomethylpyridine dihydrochloride monohydrate [Pisum sativum]; 1 mM for 3-cycloheptylamino-4-aminomethylpyridine dihydrochloride monohydrate [Pisum sativum]; 1.5 mM for 2-ethylaminobenzylamine dihydrochloride [Ogataea angusta]
KM: 0.016 mM for 4-aminomethylpyridine dihydrochloride [Sus scrofa]; 0.124 mM for benzylamine [Sus scrofa]
Source tissue: seedling [Pisum sativum]; serum [Sus scrofa]
Names used: BAO [Sus scrofa]; benzylamine oxidase [Sus scrofa]; copper-containing amine oxidase [Pisum sativum]; Hansenula polymorpha amine oxidase [Ogataea angusta]; HPAO [Ogataea angusta]; PSAO [Pisum sativum]